Automatic matches of the figure's words to Homo sapiens gene names (unchecked): NQO1, KEAP1, GSTM1, TKT, ENTPD5

Caption: Natural and synthetic Nrf2 activators induce structural changes in Keap1 protein that compromises its ability to retain Nrf2 in the cytoplasm. This allows nuclear translocation of Nrf2 where it binds to antioxidant response elements (AREs) to initiate transcription of multiple target genes (Gstm1, HO-1, Catalase, Entpd5, G6pdx, Pdg, Tkt, Nqo1 etc.) important for antioxidant, xenobiotic and homeostatic responses. Targeting these Nrf2 responses could provide significant protection and therapy in kidney diseases including acute kidney injury, chronic kidney disease, polycystic kidney disease, diabetic nephropathy, hypertension, glomerulonephritis, renal cancer and hydronephrosis.
Paper: Reviving the promise of transcription factor Nrf2 based therapeutics for kidney diseases. Sanjeev Noel, et al. Kidney Int. 2015 Dec;88(6):1217-1218. PMC5267352, F1
Pathway figure: Reviving the promise of transcription factor Nrf2 based therapeutics for kidney diseases
